Regulon: UxuR2 regulon
Organism: Rhizobium leguminosarum bv. viciae 3841
Source: RegPrecise 3
Regulator type: Transcription factor
Size: 2 genes in 1 operons
Method: comparative genomics reconstruction; positions are relative to the first gene's start codon
Biological process: Galacturonate utilization
Regulator family: GntR/Others
Regulator locus tag: pRL120399
Regulog: UxuR2 - Rhizobiales

Regulated operons:
Operon uxuR2-dctP
  Site: TAATTGGTCAGGCCAGTTG at -62 (score 5.7)
  uxuR2 (pRL120399): Predicted transcriptional regulator for glucuronate/galacturonate utilization, GntR family
  dctP (pRL120400): TRAP-type transport system, periplasmic component, predicted N-acetylneuraminate-binding protein
